Pathway figure: List of GO terms analysis of upregulated DEGs (A) and downregulated DEGs (B) in the LSG group compared with the LYC group
Paper: Comparative transcriptomics and targeted metabolomics reveal mechanisms of leaf greenness retention during tobacco (Nicotiana tabacum L.) air-curing. Pengfei Chang, et al. BMC Plant Biol. 2026;26(NA). PMC13227644, F4

Caption: A list of GO terms analysis of upregulated DEGs (A) and downregulated DEGs (B) in the LSG group compared with the LYC group. Red color in the box indicates the pathway is highly enriched
